MNXR116287: Acyl-homoserine-lactone acylase

Reaction: L-homoserine lactone (MNXM1834) + butanoate (MNXM458) = (+)-a(S)-butyr-amido-r-butyrolactone (MNXM587503) + H2O (WATER)
Mass and charge balanced.
Compounds:
- L-homoserine lactone (MNXM1834; chebi:58633), C4H8NO2, charge 1, SMILES [NH3+][C@H]1CCOC1=O
- butanoate (MNXM458; chebi:17968), C4H7O2, charge -1, SMILES CCCC(=O)[O-]
- (+)-a(S)-butyr-amido-r-butyrolactone (MNXM587503; chebi:177513), C8H13NO3, charge 0, SMILES CCCC(=O)N[C@H]1CCOC1=O
- H2O (WATER; mnx:WATER), H2O, charge 0, SMILES [H]O[H]
EC numbers: 3.5.1.97 (acyl-homoserine-lactone acylase)

The same reaction in each source database:
- MetaCyc RXN-10043 (Acyl-homoserine-lactone acylase): PAI-1-2 + H2O => L-homoserine lactone + butanoate
- ModelSEED rxn43672 (Acyl-homoserine-lactone acylase): H2O + N-Butyryl-L-homoserine lactone = Butyrate + L-Homoserine lactone
